MNXR157931: Lumped glycosyltransferase reactions group O:28ab: acetylquinovosaminyltransferase, ribofuranosyltransferase, galactosyltransferase

Reaction: DTDP-3-acetamido-alpha-D-fucose + N-acetyl-alpha-D-galactosaminyl-diphospho-ditrans,octacis-undecaprenol + ADP-beta-D-ribose + 3 UDP-alpha-D-galactose = Cytoplasmic O antigen group O:28ab repeat unit on undecaprenyl diphosphate carrier + 3 UDP + dTDP
Not balanced or not checked.
Compounds:
- DTDP-3-acetamido-alpha-D-fucose (MNXM1092931; biggM:dtdpquip3nac)
- N-acetyl-alpha-D-galactosaminyl-diphospho-ditrans,octacis-undecaprenol (MNXM1094356; biggM:udcdpgalnac)
- ADP-beta-D-ribose (MNXM1104545; chebi:191409), C15H23N5O14P2, charge 0, SMILES NC1=C2N=CN([C@@H]3O[C@H](COP(=O)(O)OP(=O)(O)OC[C@H]4O[C@@H](O)[C@H](O)[C@@H]4O)[C@@H](O)[C@H]3O)C2=NC=N1
- UDP-alpha-D-galactose (MNXM1104754; chebi:66914), C15H22N2O17P2, charge -2, SMILES O=C1C=CN([C@@H]2O[C@H](COP(=O)([O-])OP(=O)([O-])O[C@H]3O[C@H](CO)[C@H](O)[C@H](O)[C@H]3O)[C@@H](O)[C@H]2O)C(=O)N1
- Cytoplasmic O antigen group O:28ab repeat unit on undecaprenyl diphosphate carrier (MNXM1094396; biggM:udcpdpgalnac_b1_3_gal3_b1_4_ribf_qui3nac)
- UDP (MNXM1102128; chebi:58223), C9H11N2O12P2, charge -3, SMILES O=C1C=CN([C@@H]2O[C@H](COP(=O)([O-])OP(=O)([O-])[O-])[C@@H](O)[C@H]2O)C(=O)N1
- dTDP (MNXM152; chebi:58369), C10H13N2O11P2, charge -3, SMILES CC1=CN([C@H]2C[C@H](O)[C@@H](COP(=O)([O-])OP(=O)([O-])[O-])O2)C(=O)NC1=O

The same reaction in each source database:
- BiGG GTLOA28ab (Lumped glycosyltransferase reactions group O:28ab: acetylquinovosaminyltransferase, ribofuranosyltransferase, galactosyltransferase): DTDP C10H13N2O11P2 + 3 UDP C9H11N2O12P2 + Cytoplasmic O antigen group O:28ab repeat unit on undecaprenyl diphosphate carrier = ADPribose C15H21N5O14P2 + 3 UDPgalactose + DTDP-3-acetamido-alpha-D-fucose + N-acetyl-alpha-D-galactosaminyl-diphospho-ditrans,octacis-undecaprenol
